XMP biosynthesis via salvage pathway in Bacillus velezensis (strain DSM 23117 / BGSC 10A6 / LMG 26770 / FZB42) (Bacillus amyloliquefaciens subsp. plantarum)

Class: Purine metabolism

Sub-pathway: XMP from xanthine
Step 1 of 1: Xanthine phosphoribosyltransferase, gene xpt (RBAM_020260), UniProt A7Z5W2, EC 2.4.2.22
  XMP + diphosphate = xanthine + 5-phospho-alpha-D-ribose 1-diphosphate [RHEA:10800]
  Location: Cytoplasm
  Evidence for the pathway: by sequence model
